L-phenylalanine degradation in Escherichia coli (strain K12)

Class: Amino-acid degradation

Sub-pathway: phenylacetate from L-phenylalanine
Step 2 of 3: Primary amine oxidase, gene tynA (b1386), UniProt P46883, EC 1.4.3.21
  a primary methyl amine + O2 + H2O = an aldehyde + H2O2 + NH4(+) [RHEA:16153] PMID:10387067, PMID:10576737, PMID:9048544
  2-phenylethylamine + O2 + H2O = 2-phenylacetaldehyde + H2O2 + NH4(+) [RHEA:25265] PMID:10576737
  Cofactors: Cu cation, Zn(2+), Ca(2+), L-topaquinone residue, Mn(2+)
  Regulation: Inhibited by 2-hydrazinopyridine.
  Location: Periplasm
  Function: The enzyme prefers aromatic over aliphatic amines.
Step 3 of 3: Phenylacetaldehyde dehydrogenase, gene feaB (b1385), UniProt P80668, EC 1.2.1.39
  2-phenylacetaldehyde + NAD(+) + H2O = 2-phenylacetate + NADH + 2 H(+) [RHEA:21392]
